COL4A5
Type: protein
Organism: Homo sapiens
Identifier: P29400
Protein name: Collagen alpha-5(IV) chain

Targets:
COL4A5 up-regulates ECM_synthesis (phenotype). PMID 12778132
COL4A5 up-regulates the activity of A1/b1 integrin (complex) by binding. PMID 35267698